Reaction: Stizolobinic acid (MNXM1108404) + NADPH (MNXM738702) = 5-(L-alanin-3-yl)-2-hydroxy-cis,cis-muconate 6-semialdehyde (MNXM1368852) + NADP(+) (MNXM5)
Mass and charge balanced.

The same reaction in each source database:
- KEGG: Stizolobinate + NADPH + H+ <=> 5-(L-Alanin-3-yl)-2-hydroxy-cis,cis-muconate 6-semialdehyde + NADP+

Names: 3,4-dihydroxy-L-phenylalanine:oxygen 2,3-oxidoreductase (recyclizing); stizolobinate synthase
EC numbers: 1.13.11.30 (stizolobinate synthase)
Source identifiers: KEGG R04601
MetaNetX MNXR195780
